# Putative diaminopropionate ammonia-lyase (ygeX, b2871, UniProt P66899); also called Diaminopropionatase, Alpha,beta-diaminopropionate ammonia-lyase

Organism: Escherichia coli K-12 MG1655
EC: 4.3.1.15
General function: Involved in diaminopropionate ammonia-lyase activity
Specific function: Catalyzes the alpha,beta-elimination reaction of both L- and D-alpha,beta-diaminopropionate, the most suitable substrates to form pyruvate and ammonia. The L- and D-isomers of serine are also degraded, though slowly; it is the only serine dehydratase which can eliminate an amino group at the beta-carbon position

## Metabolites
Ammonia; Ammonium; Pyruvic acid; Water

## Gene Ontology
Function: ammonia-lyase activity; binding; carbon-nitrogen lyase activity; catalytic activity; cofactor binding; diaminopropionate ammonia-lyase activity; lyase activity; pyridoxal phosphate binding
Process: metabolic process

## References
PMID 9278503, PMID 16738553